FZD9
Organism: Homo sapiens
Protein name: Frizzled-9

Ligands in cell-cell communication lists:
- WNT7A (Protein Wnt-7a): listed by Baccin 2019 (via LIANA), CellCall (via LIANA), CellPhoneDB (via LIANA), CellTalkDB, ConnectomeDB2025, EMBRACE (via LIANA), LRdb, NicheNet v1, NicheNet v2, OmniPath ligrecextra, Pavlicev 2017, Qiao 2014, Ramilowski 2015, connectomeDB2020, iTALK; secreted ligand; inferred from the human pair; literature supported; predicted; stimulation; PMID 15705594
- WNT1 (Proto-oncogene Wnt-1): listed by Baccin 2019 (via LIANA), CellCall (via LIANA), CellPhoneDB (via LIANA), CellTalkDB, EMBRACE (via LIANA), HPMR (via LIANA), LRdb, NicheNet v1, NicheNet v2, OmniPath ligrecextra, Qiao 2014, Ramilowski 2015, connectomeDB2020, iTALK; secreted ligand; literature supported; stimulation; PMID 9147651
- WNT2 (Protein Wnt-2): listed by Baccin 2019 (via LIANA), CellCall (via LIANA), CellPhoneDB (via LIANA), CellTalkDB, ConnectomeDB2025, LRdb, NicheNet v1, NicheNet v2, OmniPath ligrecextra, Pavlicev 2017, Qiao 2014, Ramilowski 2015, connectomeDB2020, iTALK; secreted ligand; inferred from the human pair; literature supported; predicted; stimulation; PMID 12138115, 19038973, 23331499
- WNT5A (Protein Wnt-5a): listed by CellCall (via LIANA), CellChatDB (via LIANA), CellChatDB v2, CellTalkDB, ConnectomeDB2025, LIANA consensus, OmniPath ligrecextra; ncWNT signalling; secreted signaling; KEGG: hsa04310; inferred from the human pair; stimulation; PMID 27402827
- WNT11 (Protein Wnt-11): listed by CellCall (via LIANA), CellChatDB (via LIANA), CellChatDB v2, LIANA consensus, OmniPath ligrecextra; ncWNT signalling; secreted signaling; KEGG: hsa04310; stimulation
- WNT5B (Protein Wnt-5b): listed by CellCall (via LIANA), CellChatDB (via LIANA), CellChatDB v2, NicheNet v2, OmniPath ligrecextra; ncWNT signalling; secreted signaling; KEGG: hsa04310; stimulation
- WNT9A (Protein Wnt-9a): listed by ConnectomeDB2025, NicheNet v2; PMID 31110287
- D-Mannose: listed by MetaLinksDB; metabolite binding; score 608
- L-Fucose: listed by MetaLinksDB; metabolite binding; score 608
- Palmitoleic acid: listed by MetaLinksDB; metabolite binding; score 608
- ROR1 (Inactive tyrosine-protein kinase transmembrane receptor ROR1): listed by OmniPath ligrecextra; stimulation
- ROR2 (Tyrosine-protein kinase transmembrane receptor ROR2): listed by OmniPath ligrecextra; stimulation
- RYK (Inactive tyrosine-protein kinase RYK): listed by OmniPath ligrecextra; stimulation
- Sodium: listed by MetaLinksDB; metabolite binding; score 557
- Sulfate: listed by MetaLinksDB; metabolite binding; score 499
- WNT10A (Protein Wnt-10a): listed by NicheNet v2
- WNT10B (Protein Wnt-10b): listed by NicheNet v2
- WNT16 (Protein Wnt-16): listed by NicheNet v2
- WNT2B (Protein Wnt-2b): listed by NicheNet v2
- WNT4 (Protein Wnt-4): listed by NicheNet v2
- WNT6 (Protein Wnt-6): listed by NicheNet v2
- WNT7B (Protein Wnt-7b): listed by NicheNet v2
- WNT8A (Protein Wnt-8a): listed by NicheNet v2
- WNT8B (Protein Wnt-8b): listed by NicheNet v2
- WNT9B (Protein Wnt-9b): listed by NicheNet v2